MNXR203851: reaction in the MetaNetX namespace

Reaction: holo-[ACP] (MNXM1091285) + [4-(6-methylheptanoyl)-5-oxo-2H-furan-3-yl]methyl phosphate (MNXM745539) + H2O (WATER) = 8-methyl-3-oxononanoyl-[ACP] (MNXM1563560) + dihydroxyacetone phosphate (MNXM77)
Not balanced or not checked.
Compounds:
- holo-[ACP] (MNXM1091285; rheaG:9685)
- [4-(6-methylheptanoyl)-5-oxo-2H-furan-3-yl]methyl phosphate (MNXM745539; chebi:138604), C13H19O7P, charge -2, SMILES CC(C)CCCCC(=O)C1=C(COP(=O)([O-])[O-])COC1=O
- H2O (WATER; mnx:WATER), H2O, charge 0, SMILES [H]O[H]
- 8-methyl-3-oxononanoyl-[ACP] (MNXM1563560; rheaG:20304)
- dihydroxyacetone phosphate (MNXM77; chebi:57642), C3H5O6P, charge -2, SMILES O=C(CO)COP(=O)([O-])[O-]

The same reaction in each source database:
- Rhea 84115: 8-methyl-3-oxononanoyl-[ACP] + dihydroxyacetone phosphate = [4-(6-methylheptanoyl)-5-oxo-2H-furan-3-yl]methyl phosphate + holo-[ACP] + H2O
